sergliflozin
Homo sapiens, Comparative Toxicogenomics Database, MeSH C516973

Sergliflozin results in decreased activity of protein:
- SLC5A2 (PMID 21128592)
